FFAR3: pathway-derived functional interactions
Reactome functional interaction network. Organism: Homo sapiens.

- FFAR3 is acted on by [catalysis, shared input] CYSLTR1, CYSLTR2.
- FFAR3 is functionally linked, without direction, to [same complex, shared input] GNA11, GNA14, GNA15, GNAQ, GNB1, GNG2.